L-2-amino-4-chloropent-4-enoate dehydrochlorinase
EC 4.5.1.4
Class: Lyases > Carbon-halide lyases > Carbon-halide lyases (only sub-subclass identified to date)
Systematic name: L-2-amino-4-chloropent-4-enoate chloride-lyase (adding water; deaminating; 2-oxopent-4-enoate-forming)
Also called: L-2-amino-4-chloro-4-pentenoate dehalogenase; L-2-amino-4-chloropent-4-enoate chloride-lyase (deaminating); L-2-amino-4-chloropent-4-enoate chloride-lyase (adding H2O; deaminating; 2-oxopent-4-enoate-forming)

## Reaction
- L-2-amino-4-chloropent-4-enoate + H2O = 2-oxopent-4-enoate + chloride + NH3

## Reactions in KEGG
- 2-Amino-4-chloro-4-pentenoic acid + H2O <=> 2-Hydroxy-2,4-pentadienoate + Cl- + Ammonia (R02605)

## Substrates
- L-2-amino-4-chloropent-4-enoate; H2O

## Products
- 2-oxopent-4-enoate; chloride; NH3

## History
- EC 4.5.1.4 created 1990

## References
- Moriguchi M et al. Dehalogenation and deamination of l-2-amino-4-chloro-4-pentenoic acid by Proteus mirabilis. Agric Biol Chem 51:3295 (1987)
